DENND3
Organism: Homo sapiens
Identifier: A2RUS2
Protein name: DENN domain-containing protein 3

Regulation collected from pathway and interaction resources:
1. ULK1 (Serine/threonine-protein kinase ULK1) activates DENND3 [PhosphoSite, Reactome, SIGNOR, iPTMnet; PMID 25925668]
2. ULK2 (Serine/threonine-protein kinase ULK2) activates DENND3 [PhosphoSite, SIGNOR, iPTMnet; PMID 25925668]
3. Phosphorylation at Ser472 by ULK1 [PhosphoSite, Reactome, SIGNOR; PMID 25925668]; ULK2 [PhosphoSite, SIGNOR; PMID 25925668]
4. Phosphorylation at Ser490 by ULK1 [PhosphoSite, Reactome, SIGNOR; PMID 25925668]; ULK2 [PhosphoSite, SIGNOR; PMID 25925668]

Intercellular roles and location: intracellular, transmembrane